MNXR177868: cis,cis-delta17,35-3-oxo-C54:2-[acyl-carrier protein] synthase

Reaction: a cis,cis-delta15,33-C52:2-[acp] (MNXM11029) + Malonyl-acyl-carrierprotein- (MNXM731940) = a cis,cis-delta17,35-3-oxo-C54:2-[acp] (MNXM11034) + CO2 (MNXM13) + Holo-ACP-Synthases (MNXM527166)
Not balanced or not checked.
EC numbers: 2.3.1.179 (beta-ketoacyl-[acyl-carrier-protein] synthase II)

The same reaction in each source database:
- ModelSEED rxn26722 (cis,cis-delta17,35-3-oxo-C54:2-[acyl-carrier protein] synthase; RXN1G-94.c): Malonyl-acyl-carrierprotein- + a cis,cis-delta15,33-C52:2-[acp] = CO2 + Holo-ACP-Synthases + a cis,cis-delta17,35-3-oxo-C54:2-[acp]
